# Fut7, fucosyltransferase 7 (Mus musculus)

Lipid-related gene in the LIPID MAPS Proteome Database (LMP000251). Gene ID 14347. UniProt Q3SWS0, Q11131.

Synonyms: AI853193; FTVII; Fuc-TVII; FucT-VII
Map Location: 2 A3 2
Similarity: Belongs to the glycosyltransferase 10 family.
Subcellular Location: Golgi apparatus, Golgi stack membrane ; Single-pass type II membrane protein .
GO function: fucosyltransferase activity (IEA)
GO process: CD4-positive, CD25-positive, alpha-beta regulatory T cell differentiation (IMP); leukocyte migration involved in immune response (IMP); protein glycosylation (IEA)
GO component: Golgi cisterna membrane (IEA); integral component of membrane (IEA)
Domains: Glycosyl transferase, family 10